Coptidis rhizoma extract
Mus musculus, Comparative Toxicogenomics Database, MeSH C107393

Interactions in context:
- Coptidis rhizoma extract inhibits the reaction [Dietary Fats results in increased expression of ACTA2 protein] (PMID 38103844)
- [Huang Qi co-treated with Coptidis rhizoma extract co-treated with Aconitic Acid co-treated with Centella asiatica extract] inhibits the reaction [[Streptozocin co-treated with NG-Nitroarginine Methyl Ester] results in increased expression of ACTA2 mRNA] (PMID 38282657)
- [Huang Qi co-treated with Coptidis rhizoma extract co-treated with Aconitic Acid co-treated with Centella asiatica extract] inhibits the reaction [[Streptozocin co-treated with NG-Nitroarginine Methyl Ester] results in decreased expression of ATF3 mRNA] (PMID 38282657)
- [Huang Qi co-treated with Coptidis rhizoma extract co-treated with Aconitic Acid co-treated with Centella asiatica extract] inhibits the reaction [[Streptozocin co-treated with NG-Nitroarginine Methyl Ester] results in decreased expression of ATF3 protein] (PMID 38282657)
- Coptidis rhizoma extract inhibits the reaction [Dietary Fats results in increased expression of CD36 mRNA] (PMID 38103844)
- [Huang Qi co-treated with Coptidis rhizoma extract co-treated with Aconitic Acid co-treated with Centella asiatica extract] inhibits the reaction [[Streptozocin co-treated with NG-Nitroarginine Methyl Ester] results in decreased expression of CELF2 mRNA] (PMID 38282657)
- [Huang Qi co-treated with Coptidis rhizoma extract co-treated with Aconitic Acid co-treated with Centella asiatica extract] inhibits the reaction [[Streptozocin co-treated with NG-Nitroarginine Methyl Ester] results in decreased expression of CELF2 protein] (PMID 38282657)
- [Huang Qi co-treated with Coptidis rhizoma extract co-treated with Aconitic Acid co-treated with Centella asiatica extract] inhibits the reaction [[Streptozocin co-treated with NG-Nitroarginine Methyl Ester] results in decreased expression of CPEB2 mRNA] (PMID 38282657)
- [Huang Qi co-treated with Coptidis rhizoma extract co-treated with Aconitic Acid co-treated with Centella asiatica extract] inhibits the reaction [[Streptozocin co-treated with NG-Nitroarginine Methyl Ester] results in decreased expression of CPEB2 protein] (PMID 38282657)
- Coptidis rhizoma extract inhibits the reaction [Dietary Fats results in increased expression of CYP7A1 mRNA] (PMID 38103844)
- [Huang Qi co-treated with Coptidis rhizoma extract co-treated with Aconitic Acid co-treated with Centella asiatica extract] inhibits the reaction [[Streptozocin co-treated with NG-Nitroarginine Methyl Ester] results in increased expression of DDIT3 mRNA] (PMID 38282657)
- [Huang Qi co-treated with Coptidis rhizoma extract co-treated with Aconitic Acid co-treated with Centella asiatica extract] inhibits the reaction [[Streptozocin co-treated with NG-Nitroarginine Methyl Ester] results in decreased expression of EDEM3 mRNA] (PMID 38282657)
- [Huang Qi co-treated with Coptidis rhizoma extract co-treated with Aconitic Acid co-treated with Centella asiatica extract] inhibits the reaction [[Streptozocin co-treated with NG-Nitroarginine Methyl Ester] results in decreased expression of EDEM3 protein] (PMID 38282657)
- Coptidis rhizoma extract inhibits the reaction [Dietary Fats results in increased expression of FASN mRNA] (PMID 38103844)
- Coptidis rhizoma extract inhibits the reaction [Dietary Fats results in increased expression of FASN protein] (PMID 38103844)
- [Huang Qi co-treated with Coptidis rhizoma extract co-treated with Aconitic Acid co-treated with Centella asiatica extract] inhibits the reaction [[Streptozocin co-treated with NG-Nitroarginine Methyl Ester] results in increased expression of FN1 protein] (PMID 38282657)
- [Huang Qi co-treated with Coptidis rhizoma extract co-treated with Aconitic Acid co-treated with Centella asiatica extract] inhibits the reaction [[Sugars co-treated with TGFB1 protein] results in increased expression of FN1 protein] (PMID 38282657)
- Coptidis rhizoma extract inhibits the reaction [Dietary Fats results in increased expression of GOT1 protein] (PMID 38103844)
- Coptidis rhizoma extract inhibits the reaction [Dietary Fats results in increased expression of GPT protein] (PMID 38103844)
- [Huang Qi co-treated with Coptidis rhizoma extract co-treated with Aconitic Acid co-treated with Centella asiatica extract] inhibits the reaction [[Streptozocin co-treated with NG-Nitroarginine Methyl Ester] results in increased expression of HSPA5 mRNA] (PMID 38282657)
- Coptidis rhizoma extract inhibits the reaction [Dietary Fats results in increased expression of IL1B protein] (PMID 38103844)
- Coptidis rhizoma extract inhibits the reaction [Dietary Fats results in increased expression of IL6 protein] (PMID 38103844)
- [Huang Qi co-treated with Coptidis rhizoma extract co-treated with Aconitic Acid co-treated with Centella asiatica extract] inhibits the reaction [[Streptozocin co-treated with NG-Nitroarginine Methyl Ester] results in increased expression of LAMA1 protein] (PMID 38282657)
- [Huang Qi co-treated with Coptidis rhizoma extract co-treated with Aconitic Acid co-treated with Centella asiatica extract] inhibits the reaction [[Streptozocin co-treated with NG-Nitroarginine Methyl Ester] results in increased expression of MIR377] (PMID 38282657)
- [Huang Qi co-treated with Coptidis rhizoma extract co-treated with Aconitic Acid co-treated with Centella asiatica extract] inhibits the reaction [[Streptozocin co-treated with NG-Nitroarginine Methyl Ester] results in increased expression of MIR379] (PMID 38282657)
- [Huang Qi co-treated with Coptidis rhizoma extract co-treated with Aconitic Acid co-treated with Centella asiatica extract] inhibits the reaction [[Streptozocin co-treated with NG-Nitroarginine Methyl Ester] results in increased expression of MIR494] (PMID 38282657)
- [Huang Qi co-treated with Coptidis rhizoma extract co-treated with Aconitic Acid co-treated with Centella asiatica extract] inhibits the reaction [[Streptozocin co-treated with NG-Nitroarginine Methyl Ester] results in increased expression of MIR495] (PMID 38282657)
- Coptidis rhizoma extract inhibits the reaction [Dietary Fats results in decreased expression of PPARA mRNA] (PMID 38103844)
- Coptidis rhizoma extract inhibits the reaction [Dietary Fats results in increased expression of PPARG mRNA] (PMID 38103844)
- Coptidis rhizoma extract inhibits the reaction [Dietary Fats results in increased expression of SCD1 mRNA] (PMID 38103844)
- [Huang Qi co-treated with Coptidis rhizoma extract co-treated with Aconitic Acid co-treated with Centella asiatica extract] inhibits the reaction [[Streptozocin co-treated with NG-Nitroarginine Methyl Ester] results in increased phosphorylation of SMAD2 protein] (PMID 38282657)
- [Huang Qi co-treated with Coptidis rhizoma extract co-treated with Aconitic Acid co-treated with Centella asiatica extract] inhibits the reaction [[Streptozocin co-treated with NG-Nitroarginine Methyl Ester] results in increased phosphorylation of SMAD3 protein] (PMID 38282657)
- Coptidis rhizoma extract inhibits the reaction [Dietary Fats results in increased expression of SREBF1 mRNA] (PMID 38103844)
- Coptidis rhizoma extract inhibits the reaction [Dietary Fats results in increased expression of SREBF1 protein] (PMID 38103844)
- [Huang Qi co-treated with Coptidis rhizoma extract co-treated with Aconitic Acid co-treated with Centella asiatica extract] inhibits the reaction [[Streptozocin co-treated with NG-Nitroarginine Methyl Ester] results in increased expression of TGFB1 protein] (PMID 38282657)
- Coptidis rhizoma extract inhibits the reaction [Dietary Fats results in increased expression of TNF protein] (PMID 38103844)

Effects on cell and tissue processes:
- Coptidis rhizoma extract inhibits the reaction [Dietary Fats results in increased lipid import into cell], in Liver (PMID 38103844)
- Coptidis rhizoma extract inhibits the reaction [Dietary Fats results in increased negative regulation of cholesterol storage], in Blood, Serum (PMID 38103844)
- Coptidis rhizoma extract inhibits the reaction [Dietary Fats results in increased negative regulation of low-density lipoprotein particle clearance], in Blood, Serum (PMID 38103844)
- Coptidis rhizoma extract inhibits the reaction [Dietary Fats results in increased negative regulation of very-low-density lipoprotein particle clearance], in Blood, Serum (PMID 38103844)
- Coptidis rhizoma extract inhibits the reaction [Dietary Fats results in increased positive regulation of cholesterol import], in Liver (PMID 38103844)
- Coptidis rhizoma extract inhibits the reaction [Dietary Fats results in increased positive regulation of high-density lipoprotein particle clearance], in Blood, Serum (PMID 38103844)
- Coptidis rhizoma extract inhibits the reaction [Dietary Fats results in decreased triglyceride homeostasis], in Blood, Serum (PMID 38103844)
